2-(3-chloro-4-hydroxyphenyl)-2-(4-hydroxyphenyl)propane
Homo sapiens, Comparative Toxicogenomics Database, MeSH C497826

2-(3-chloro-4-hydroxyphenyl)-2-(4-hydroxyphenyl)propane binds to protein:
- ESR1, ESR2 (PMID 15596252)
